Selenium
Channa punctata, Comparative Toxicogenomics Database, MeSH D012643

Interactions in context:
- Selenium inhibits the reaction [Arsenic Trioxide results in decreased activity of ACHE protein] (PMID 16916622)
